Reaction: L-Tryptophan + 4-Methylthio-2-oxobutanoate <-> L-Methionine + Indolepyruvate (SABIO-RK)

Klebsiella pneumoniae: aromatic-amino-acid transaminase (EC 2.6.1.57), tyrB (O85746). Source: Tyrosine aminotransferase catalyzes the final step of methionine recycling in Klebsiella pneumoniae (PMID 10074065).
  - 4-Methylthio-2-oxobutanoate + L-Tryptophan => L-Methionine + Indolepyruvate; cofactor Pyridoxal phosphate; rate law Michaelis-Menten; recombinant; 37 °C; concentration(Pyridoxal phosphate) 5e-05 M, concentration(4-Methylthio-2-oxobutanoate) 0.01 M, Km(L-Tryptophan) 0.00142 ± 0.0002 M, concentration(L-Tryptophan) 1e-05 to 0.01 M, Vmax 4.383e-05 ± 1.833e-06 mol s^-1 g^-1